Organism: Homo sapiens
Source: DisGeNet, disease

Members (4):
1. FASLG, IGSF1, PPP3CA, TSC22D3

Category: Testicular Diseases